Organism: not recorded

## Reactions catalysed
L-Phenylalanine + Oxoglutaric acid <=> Phenylpyruvic acid + L-Glutamic acid
L-Tyrosine + Oxoglutaric acid <=> 4-Hydroxyphenylpyruvic acid + L-Glutamic acid

Enzyme or complex: Tyrosine transaminase (Tat protein, tat, UniProt A0JMN6)